Decreased 11β-Hydroxysteroid dehydrogenase type 2 activity leading to MASLD progression via insulin resistance-associated mitochondrial dysfunction
Adverse outcome pathway 630, AOP-Wiki. Short name: Decreased 11β-HSD2 leading to MASLD via IR-associated mitochondrial dysfunction
OECD status: Under Development

Events in order:
1. Molecular initiating event: Decrease, 11β-Hydroxysteroid dehydrogenase type 2 activity [molecular level]

Known modulating factors:
Modulating Factor (MF) | Influence or Outcome | KER(s) involved
| |